Pathway figure: Detailed molecular signaling pathways and druggable targets in tinnitus
Paper: Application of neurodegenerative disease treatment strategies in tinnitus: mechanisms, translation, and prospects. Jingjing Liu, et al. Front Aging Neurosci. 2026 May 29;18(NA). PMC13260063, F2
Possible Homo sapiens genes, matched automatically to the figure's text: NLRP3, TLR4, MYD88, TRAF6, BDNF, KEAP1, GCLC

Caption: Detailed molecular signaling pathways and druggable targets in tinnitus. This figure maps the cascades of glutamatergic excitotoxicity, microglia-mediated neuroinflammation, oxidative stress and neurotrophic signaling, and ion channel regulation. Numbered intervention nodes (①–⑯) correspond to the therapeutic agents or strategies. Glutamatergic excitotoxicity panel: Peripheral deafferentation → glutamate release → NMDAR (GluN1/GluN2B) → Ca2+ influx → nNOS → NO → PKG → mitochondrial dysfunction and neuronal injury. Nodes: ① NMDAR antagonists; ② GluN2B-selective antagonists; ③ positive allosteric modulators (PAMs). Microglia-mediated neuroinflammation panel: TLR4 activation → MyD88/IRAK/TRAF6 and p38 MAPK → IKK → IκB degradation → NF-κB nuclear translocation → transcription of pro-IL-1β, NLRP3, pro-IL-18 → NLRP3 inflammasome assembly (NLRP3/ASC/pro-caspase-1) → caspase-1 → mature IL-1β, IL-18, TNF-α. Nodes: ④ NF-κB inhibitors; ⑤ NLRP3 inhibitors; ⑥ anti-TNF-α antibodies; ⑦ IL-1 receptor antagonist; ⑧ p38 MAPK inhibitors. Oxidative stress and neurotrophic pathways panel: Oxidative branch: ROS → Keap1 oxidation → Nrf2 release → nuclear translocation → ARE binding → expression of HO-1, NQO1, GCLC. Neurotrophic branch: BDNF → TrkB → PI3K/AKT and MAPK signaling → CREB → gene expression. Nodes: ⑨ Nrf2 activators; ⑩ TrkB agonists; ⑪ MitoQ (mitochondrial antioxidant); ⑫ mPTP inhibitors; ⑬ HDAC inhibitors (increase BDNF expression). Ion channel regulation panel: Reduced Kv7.2/3 channel activity → membrane depolarization → neuronal hyperexcitability. Nodes: ⑭ Kv7.2/3 openers (retigabine, RL-81); ⑮ BK channel openers (BMS-191011); ⑯ KATP channel openers (diazoxide). Symbols: Arrows (→) indicate activation; T-bars (—|) indicate inhibition. Numbered circles are connected by dashed lines to their molecular targets. All pathways and nodes are supported by evidence cited in the main text
